Pathway: gluconeogenesis
Organism: Secale cereale (Rye)

Class: Carbohydrate biosynthesis

Member: Triosephosphate isomerase, cytosolic, UniProt P46226, EC 5.3.1.1
  D-glyceraldehyde 3-phosphate = dihydroxyacetone phosphate [RHEA:18585]
  Location: Cytoplasm
